EC 1.17.3.5: 4-oxocyclohexanecarboxylate 2-dehydrogenase

Other names: 4-oxocyclohexanecarboxylate 2-desaturase
Class: Oxidoreductases (EC 1.-.-.-) > Acting on CH or CH2 groups (EC 1.17.-.-) > With oxygen as acceptor (EC 1.17.3.-)
Reaction catalysed:
- 4-oxocyclohexane-1-carboxylate + O2 = 4-oxocyclohex-2-ene-1-carboxylate + H2O2
Rhea reactions: 4-oxocyclohexane-1-carboxylate + O2 = 4-oxocyclohex-2-ene-1-carboxylate + H2O2 (RHEA:79151)
Comments:
- Contains FAD.
- The enzyme, characterized from the bacterium Corynebacterium cyclohexanicum, participates in a cyclohexane-1-carboxylate degradation pathway.
Cofactors recorded on its proteins: FAD (1)

Swiss-Prot proteins (1 in 1 organisms):
- Sinomonas cyclohexanicum (Corynebacterium cyclohexanicum): chcC1 (P0DXE2)
